XKR8 promotes synapse pruning by mediating phosphatidylserine exposure following activation by CASP3 (Human).
GO-CAM causal activity model. Organism: Homo sapiens.
Gene products: ADGRG1, CASP3, XKR8

Activities:
1. cysteine-type endopeptidase activity, enabled by CASP3 [PMID 18723680]
   input: XKR8 [GO_REF:0000024]
   part of: protein processing (part of synapse pruning) [GO_REF:0000024]
   directly positively regulates (+) step 2 (XKR8 phospholipid scramblase activity) [PMID 18723680]
2. phospholipid scramblase activity, enabled by XKR8 [PMID 34625749]
   3-sn-phosphatidyl-L-serine(1-) (located in cytoplasmic side of plasma membrane) => 3-sn-phosphatidyl-L-serine(1-) (located in external side of plasma membrane) [PMID 25231987]
   occurs in: plasma membrane [PMID 34625749]
   part of: synapse pruning [GO_REF:0000024]
3. phosphatidylserine binding, enabled by ADGRG1 [GO_REF:0000024]
   input: 3-sn-phosphatidyl-L-serine(1-) (located in external side of plasma membrane) [PMID 18082433]
   occurs in: plasma membrane [GO_REF:0000024]
   part of: synapse pruning [GO_REF:0000024]